Enzyme: 4,4'-diapophytoene desaturase (4,4'-diapolycopene-forming)
EC 1.3.8.2
Class: Oxidoreductases > Acting on the CH-CH group of donors > With a flavin as acceptor
Systematic name: 15-cis-4,4'-diapophytoene:FAD oxidoreductase (4,4'-diapolycopene-forming)
Also called: dehydrosqualene desaturase (ambiguous); CrtN (ambiguous); 4,4'-diapophytoene:FAD oxidoreductase (ambiguous); 15-cis-4,4'-diapophytoene:FAD oxidoreductase; 4,4'-diapophytoene desaturase (ambiguous)

## Reaction
15-cis-4,4'-diapophytoene + 4 FAD = all-trans-4,4'-diapolycopene + 4 FADH2 (overall reaction)
(1a) 15-cis-4,4'-diapophytoene + FAD = all-trans-4,4'-diapophytofluene + FADH2
(1b) all-trans-4,4'-diapophytofluene + FAD = all-trans-4,4'-diapo-zeta-carotene + FADH2
(1c) all-trans-4,4'-diapo-zeta-carotene + FAD = all-trans-4,4'-diaponeurosporene + FADH2
(1d) all-trans-4,4'-diaponeurosporene + FAD = all-trans-4,4'-diapolycopene + FADH2

## Reactions in KEGG
4,4'-Diapophytoene + 3 FAD <=> 4,4'-Diaponeurosporene + 3 FADH2 (R07653)
4,4'-Diapophytoene + 4 FAD <=> 4,4'-Diapolycopene + 4 FADH2 (R09690)
4,4'-Diapophytoene + FAD <=> 4,4'-Diapophytofluene + FADH2 (R09719)
4,4'-Diapophytofluene + FAD <=> 4,4'-Diapo-zeta-carotene + FADH2 (R09744)
4,4'-Diapo-zeta-carotene + FAD <=> 4,4'-Diaponeurosporene + FADH2 (R09745)
4,4'-Diaponeurosporene + FAD <=> 4,4'-Diapolycopene + FADH2 (R09746)

## Substrates
15-cis-4,4'-diapophytoene; FAD; all-trans-4,4'-diapophytofluene; all-trans-4,4'-diapo-zeta-carotene; all-trans-4,4'-diaponeurosporene

## Products
all-trans-4,4'-diapolycopene; FADH2; all-trans-4,4'-diapophytofluene; all-trans-4,4'-diapo-zeta-carotene; all-trans-4,4'-diaponeurosporene

## Pathways
Carotenoid biosynthesis (map00906)
Metabolic pathways (map01100)
Biosynthesis of secondary metabolites (map01110)

## Comment
The enzyme catalyses four successive dehydrogenations, resulting in production of 4,4'-diapolycopene. While the enzyme from Staphylococcus aureus was only shown to produce 4,4'-diaponeurosporene in vivo [4], it is able to catalyse the last reaction in vitro [5].

## Orthologs
4,4'-diapophytoene desaturase (crtN, K10209)

## History
EC 1.3.8.2 created 2011, modified 2011

## References
Wieland B et al. Genetic and biochemical analyses of the biosynthesis of the yellow carotenoid 4,4'-diaponeurosporene of Staphylococcus aureus. J Bacteriol 176:7719-26 (1994) PMID:8002598
Raisig A and Sandmann G. 4,4'-diapophytoene desaturase: catalytic properties of an enzyme from the C(30) carotenoid pathway of Staphylococcus aureus. J Bacteriol 181:6184-7 (1999) PMID:10498735
Raisig A and Sandmann G. Functional properties of diapophytoene and related desaturases of C(30) and C(40) carotenoid biosynthetic pathways. Biochim Biophys Acta 1533:164-70 (2001) PMID:11566453
Tao L et al. Novel carotenoid oxidase involved in biosynthesis of 4,4'-diapolycopene dialdehyde. Appl Environ Microbiol 71:3294-301 (2005) PMID:15933032
Yoshida K et al. Carotenoid production in Bacillus subtilis achieved by metabolic engineering. Biotechnol Lett 31:1789-93 (2009) PMID:19618272
